Caption: Proposed mechanism for the introduction of phosphate into glycogen by glycogen synthase. Glycogen synthase normally transfers a glucose residue from UDP-glucose to form a new α-1,4-glycosidic linkage with the C4-hydroxyl at the reducing end of a glycogen chain (pathway c). The proposed phosphorylation mechanism would involve the formation, in the active site of glycogen synthase, of either glucose-1,2-cyclic phosphate (pathway a) or glucose-1,3-cyclic phosphate (pathway b). Reaction of the C1 of the cyclic phosphodiester would result in the transfer of either a glucose-2-phosphate or a glucose-3-phosphate moiety in α-1,4-glycosidic linkage to a reducing end of glycogen.
Paper: PHOSPHATE INCORPORATION DURING GLYCOGEN SYNTHESIS AND LAFORA DISEASE. Vincent S. Tagliabracci, et al. Cell Metab. ;13(3):274-282. PMC3124772, F5
Pathway figure: Proposed mechanism for the introduction of phosphate into glycogen by glycogen synthase
